MNXR159530: Acylglycerol lipase extracellular octadecanoate

Reaction: 1 Acyl sn glycerol octadecanoate (MNXM1091642) + H2O (WATER) = octadecanoate (MNXM236) + glycerol (MNXM89612)
Not balanced or not checked.

The same reaction in each source database:
- BiGG MAGLIPA180ex (Acylglycerol lipase extracellular octadecanoate): Glycerol + H+ + Octadecanoate (n-C18:0) = H2O H2O + 1 Acyl sn glycerol  octadecanoate
